Armc1 (MGI:MGI:1921502)
Organism: Mus musculus
Type: Gene Ontology causal activity model

Other statements:
- Armc1 (located in mitochondrion) [PMID 18614015]